Curated chemical-gene interactions, Comparative Toxicogenomics Database
Organism: Gallus gallus

Interactions in context:
- the compound binds to and results in increased activity of [CHRNA2 protein binds to CHRNA5 protein binds to CHRNB2 protein] (PMID 10908297)
- the compound binds to and results in increased activity of [CHRNA4 protein binds to CHRNB2 protein] (PMID 10908297)

Compound: cytisine (MeSH C004712)
